Organism: Salinispora tropica (strain ATCC BAA-916 / DSM 44818 / JCM 13857 / NBRC 105044 / CNB-440)

Member: Pup--protein ligase, gene pafA (Strop_2247), UniProt A4X747, EC 6.3.1.19
  ATP + [prokaryotic ubiquitin-like protein]-L-glutamate + [protein]-L-lysine = ADP + phosphate + N(6)-([prokaryotic ubiquitin-like protein]-gamma-L-glutamyl)-[protein]-L-lysine.
  Evidence for the pathway: by sequence model

Pathway: protein pupylation (protein modification) in Salinispora tropica (strain ATCC BAA-916 / DSM 44818 / JCM 13857 / NBRC 105044 / CNB-440).
